# solute carrier family 3, member 2
KEGG ortholog K06519
Symbol: SLC3A2, MDU1, CD98

[Pathways]
* mTOR signaling pathway (map04150)
* Ferroptosis (map04216)
* Protein digestion and absorption (map04974)

[Functional classification]
* KEGG Orthology (KO) > Brite Hierarchies > Protein families: signaling and cellular processes > Transporters
* KEGG Orthology (KO) > Brite Hierarchies > Protein families: signaling and cellular processes > Exosome
* KEGG Orthology (KO) > Brite Hierarchies > Protein families: signaling and cellular processes > CD molecules
* Transporters > Solute carrier family (SLC) > SLC3: Heavy subunits of the heteromeric amino acid transporters
* Exosome > Exosomal proteins > Exosomal proteins of haemopoietic cells  (B-cell, T-cell, DC-cell, reticulocyte, and mast cell)
* CD molecules > Proteins

[Genes in model organisms]
* Homo sapiens (human): SLC3A2
* Mus musculus (house mouse): Slc3a2
* Drosophila melanogaster (fruit fly): CD98hc
* Rattus norvegicus (rat): Slc3a2
* Danio rerio (zebrafish): slc3a2b, zgc:158423, slc3a2a

[Cross-references]
* GO: 0005432 0015175
* TC: 8.A.9.2

[References]
* Reynolds B et al. Drosophila expresses a CD98 transporter with an evolutionarily conserved structure and amino acid-transport properties. Biochem J 420:363-72 (2009) doi:10.1042/BJ20082198
* Quackenbush E et al. Molecular cloning of complementary DNAs encoding the heavy chain of the human 4F2 cell-surface antigen: a type II membrane glycoprotein involved in normal and neoplastic cell growth. Proc Natl Acad Sci U S A 84:6526-30 (1987) PMID:3476959
